SLC9A7
Organism: Homo sapiens
Identifier: Q96T83
Protein name: Sodium/hydrogen exchanger 7

Regulation collected from pathway and interaction resources:
1. AR (Androgen receptor) regulates transcription of SLC9A7 [HTRIdb; PMID 20610535]
2. FOXP3 (Forkhead box protein P3) regulates transcription of SLC9A7 [HTRIdb; PMID 20554955]
3. Binding partners, no direction known: SCAMP2 [HPRD, IntAct; PMID 15840657]

Intercellular roles and location: extracellular, intracellular, plasma membrane, receptor, transmembrane, transporter